Equation: zymosterol + S-adenosyl-L-methionine = fecosterol + S-adenosyl-L-homocysteine + H(+)
Participants:
- zymosterol: CHEBI:18252; formula C27H44O, charge 0; SMILES CC(C)=CCC[C@@H](C)[C@H]1CC[C@H]2C3=C(CC[C@]12C)[C@@]1(C)CC[C@H](O)C[C@@H]1CC3
- S-adenosyl-L-methionine [S-adenosyl-L-methionine zwitterion]: CHEBI:59789; formula C15H23N6O5S, charge 1; SMILES C[S+](CC[C@H]([NH3+])C(=O)[O-])C[C@H]1O[C@@H](n2cnc3c(N)ncnc32)[C@H](O)[C@@H]1O
- fecosterol: CHEBI:17038; formula C28H46O, charge 0; SMILES C=C(CC[C@@H](C)[C@H]1CC[C@H]2C3=C(CC[C@]12C)[C@@]1(C)CC[C@H](O)C[C@@H]1CC3)C(C)C
- S-adenosyl-L-homocysteine [S-adenosyl-L-homocysteine zwitterion]: CHEBI:57856; formula C14H20N6O5S, charge 0; SMILES Nc1ncnc2c1ncn2[C@@H]1O[C@H](CSCC[C@H]([NH3+])C(=O)[O-])[C@@H](O)[C@H]1O
- H(+) [hydron]: CHEBI:15378; formula H, charge 1; SMILES [H+]
Reaction SMILES (left to right): [H][C@@]12CCC3=C(CC[C@@]4(C)[C@@]3([H])CC[C@]4([H])[C@H](C)CCC=C(C)C)[C@@]1(C)CC[C@H](O)C2.C[S+](CC[C@H]([NH3+])C(=O)[O-])C[C@H]1O[C@@H](N2C=NC3=C2N=CN=C3N)[C@H](O)[C@@H]1O>>[H][C@@]12CCC3=C(CC[C@@]4(C)[C@@]3([H])CC[C@]4([H])[C@H](C)CCC(=C)C(C)C)[C@@]1(C)CC[C@H](O)C2.NC1=NC=NC2=C1N=CN2[C@@H]1O[C@H](CSCC[C@H]([NH3+])C(=O)[O-])[C@@H](O)[C@H]1O.[H+]
Status: approved, chemically balanced.

Enzymes curated in Swiss-Prot (13 proteins, 13 organisms):
- Candida albicans (strain SC5314 / ATCC MYA-2876) (Yeast): ERG6 (O74198; physiological direction left-to-right; experimental; PMID:20946868)
- Saccharomyces cerevisiae (strain ATCC 204508 / S288c) (Baker's yeast): ERG6 (P25087; physiological direction left-to-right; experimental; PMID:6363386)
- Candida glabrata (strain ATCC 2001 / BCRC 20586 / JCM 3761 / NBRC 0622 / NRRL Y-65 / CBS 138) (Yeast) (Nakaseomyces glabratus): ERG6 (Q6FRZ7)
- Clavispora lusitaniae (strain ATCC 42720) (Yeast) (Candida lusitaniae): ERG6 (Q875K1)
- Debaryomyces hansenii (strain ATCC 36239 / CBS 767 / BCRC 21394 / JCM 1990 / NBRC 0083 / IGC 2968) (Yeast) (Torulaspora hansenii): ERG6 (Q6BRB7)
- Dictyostelium discoideum (Social amoeba): smt1 (Q54I98)
- Eremothecium gossypii (strain ATCC 10895 / CBS 109.51 / FGSC 9923 / NRRL Y-1056) (Yeast) (Ashbya gossypii): ERG6 (Q759S7)
- Kluyveromyces lactis (strain ATCC 8585 / CBS 2359 / DSM 70799 / NBRC 1267 / NRRL Y-1140 / WM37) (Yeast) (Candida sphaerica): ERG6 (Q6CYB3)
- Oryza sativa subsp. japonica (Rice): Smt1-1 (Q6ZIX2)
- Pyricularia oryzae (strain 70-15 / ATCC MYA-4617 / FGSC 8958) (Rice blast fungus) (Magnaporthe oryzae): ERG6 (P0CT10)
- Pyricularia oryzae (strain Y34) (Rice blast fungus) (Magnaporthe oryzae): ERG6 (L7IP31)
- Schizosaccharomyces pombe (strain 972 / ATCC 24843) (Fission yeast): erg6 (O14321; physiological direction left-to-right; curator inference; PMID:18310029)
- Yarrowia lipolytica (strain CLIB 122 / E 150) (Yeast) (Candida lipolytica): ERG6 (Q6C2D9)

Literature: PMID:11111078, PMID:10882005, PMID:1869550, PMID:8597586, PMID:9606964, PMID:2692713, PMID:9185615, PMID:9746350, PMID:9208094

Enzyme classification: EC 2.1.1.41, sterol 24-C-methyltransferase
Gene Ontology function: GO:0003838 sterol 24-C-methyltransferase activity
Cross-references: MetaCyc RXN3O-178; KEGG R04427
Rhea entry RHEA:21128.
